Enzyme class EC 3.1.14.-: Hydrolases > Acting on ester bonds > Exoribonucleases producing 3'-phosphomonoesters

Members:

- EC 3.1.14.1: yeast ribonuclease. Exonucleolytic cleavage to nucleoside 3'-phosphates
